ZNF2 (Homo sapiens): relations recorded in Comparative Toxicogenomics Database
Pathway Commons computed the links between genes from records about chemicals. Many just mean that two genes share a chemical or a treatment in the cited papers.

ZNF2 has its expression controlled by INS [PMID 28628672].
ZNF2 is affected by 3-isobutyl-1-methyl-7H-xanthine [PMID 28628672]; 4,4'-sulfonyldiphenol [PMID 28628672]; Arsenic [PMID 25304211]; FR900359 [PMID 37730182]; T-2 toxin [PMID 34581912]; atrazine [PMID 22378314]; bisphenol A [PMID 28628672]; bisphenol F [PMID 28628672]; dexamethasone [PMID 28628672]; doxorubicin [PMID 29803840]; indometacin [PMID 28628672]; resorcinol [PMID 22623647]; sunitinib [PMID 31533062]; testosterone [PMID 33359661].